An enzyme class
Reactions measured:
- H2O + O-Acylcarnitine <-> L-Carnitine + Fatty acid
- H2O + L-Octanoylcarnitine <-> L-Carnitine + Octanoate
- H2O + L-Lauroylcarnitine <-> L-Carnitine + Dodecanoate
- H2O + L-Palmitoylcarnitine <-> L-Carnitine + Palmitate
- H2O + L-Myristoylcarnitine <-> L-Carnitine + Myristic acid
- H2O + O-Decanoyl-L-carnitine <-> L-Carnitine + Decanoate
- H2O + Decanoylcarnitine <-> L-Carnitine + Decanoate

EC 3.1.1.28, acylcarnitine hydrolase (SABIO-RK enzyme)
Other names: O-acylcarnitine acylhydrolase; high activity acylcarnitine hydrolase; HACH; carnitine ester hydrolase; palmitoylcarnitine hydrolase; palmitoyl-L-carnitine hydrolase; long-chain acyl-L-carnitine hydrolase; palmitoyl carnitine hydrolase
Class: Hydrolases > Acting on ester bonds > Carboxylic ester hydrolases